Summary and pathway schematic
A genetic interaction analysis identifies cancer drivers that modify EGFR dependency. Sida Liao, et al. Genes Dev. 2017 Jan 15;31(2):184-196. PMC5322732, Figure 6

Summary and pathway schematic. Genetic interactions of TSGs and OGs with the EGFR pathway.

Candidate Homo sapiens genes, from OCR of the figure and alias matching: EGFR, ERBB2, CDH1, GNB1, ERRFI1, PIK3CA, NF1, RASA1, PIK3R1, MAP3K4, NRAS, HRAS, KRAS, SPRED2, PTEN, MAP2K3, MAP6, SPRED1, AKT1, BRAF, MAP3K1, MAPK14, TSC2, TSC1, RHEB, MAP2K1, MAP2K4, CCAR1, MTOR, NF2, USP28, MAPK1, MAPK3, GADD45B, CUL3, KEAP1, ZC3H18, DDX3X, CIC, CDKN1B, PAWR, CCND1, CDKN1A, CDK6, CDK4, MYC, TGFBR2, ACVR2A, MAX, SMAD4, ETV1, RB1, ATM, PHF6, MED23, PBRM1, ARID1A, ARID1B, SMARCB1, ARID2, KDM6A, KDM5C, FOXA1, RXRA, JUN
